Kyanoviridae peptidase
KEGG ortholog K26832

## Functional classification
KEGG Orthology (KO) > Not Included in Pathway or Brite > Unclassified: genetic information processing > Viral proteins
